Complex: Nuclear cap-binding complex
Organism: Homo sapiens
Complex Portal accession: CPX-1427
Also called: CBP20-CBP80 complex; CBC; Cap complex
Assembly: Heterodimer

Binds co-transcriptionally to the 5-prime, m7GpppG-cap (m7G-cap) structures of all RNA polymerase II transcripts (pre-mRNAs and pre-miRNAs). Required for processes such as transcription elongation, pre-mRNA splicing through commitment and NELF complexes and spliceosome formation, classic mRNA 3-prime end processing, suppression of poly-A tail formation in histone 3-prime end pre-mRNA processing in complex with serrate (SRRT/ARS2, Q9BXP5) and NELF complex, nuclear export of mRNAs and U snRNAs in complex with importin-alpha and either ALYREF (Q86V81) and TREX complex (mRNAs) or PHAX-XPO1/CRM1-RAN.GTP complex (U snRNAs), degradation of nuclear mRNAs via nonsense-mediated decay (NMD), primary miRNA processing in complex with serrate (SRRT/ARS2), miRNA-mediated RNA interference and the pioneer round of translation. During the pioneer round of translation it interacts with CTIF (O43310) which facilitates the eventual release of CBC from the transcript and its replacement by the cytoplasmic cap-binding complex eIF4F. In the cytosol, importin-beta interacts with CBC-bound importin-alpha and promotes the dissociation of the RNA from CBC. Importin-complex-bound CBC gets reimported into the nucleus for reuse. NCBP1 phosphorylation correlate with increased cap-dependent splicing activity. Histone pre-mRNA processing and the pioneer round of translation may be restricted to mammalian CBC.

Properties: NCBP2 directly binds the capped RNAs and NCBP1 is required to stabilize the movement of the N-terminal loop of NCBP2 and lock the CBC into a high affinity cap-binding state with the cap structure.

Gene Ontology: cap-dependent translational initiation (GO:0002191); RNA-mediated post-transcriptional gene silencing (GO:0035194); RNA 7-methylguanosine cap binding (GO:0000340); mRNA export from nucleus (GO:0006406); nuclear-transcribed mRNA catabolic process, nonsense-mediated decay (GO:0000184); cytoplasm (GO:0005737); snRNA export from nucleus (GO:0006408); mRNA transcription from RNA polymerase II promoter (GO:0042789); mRNA splicing, via spliceosome (GO:0000398); mRNA binding (GO:0003729); nuclear cap binding complex (GO:0005846); nucleus (GO:0005634); histone mRNA metabolic process (GO:0008334); snRNA binding (GO:0017069); gene silencing by miRNA (GO:0035195); primary miRNA processing (GO:0031053); alternative mRNA splicing, via spliceosome (GO:0000380); mRNA 3'-end processing (GO:0031124); positive regulation of transcription elongation from RNA polymerase II promoter (GO:0032968)

Components:
1. NCBP2 (Nuclear cap-binding protein subunit 2, UniProt P52298), 1 copy
2. NCBP1 (Nuclear cap-binding protein subunit 1, UniProt Q09161), 1 copy

Reactome: R-HSA-162460
PDB structures: 1h2u, 1h2v, 1h2t, 1n52, 1n54, 1h6k, 5oob, 3fex
ChEMBL targets: CHEMBL4665589
Evidence: physical interaction evidence used in manual assertion (ECO:0000353); intact:EBI-1034907
References: PMID 15547136, PMID 11158589, PMID 24270878, PMID 24354960, PMID 29101316